proxyfan
Cavia porcellus, Comparative Toxicogenomics Database, MeSH C417965

Interactions in context:
- proxyfan analog binds to and results in increased activity of HRH3 protein (PMID 12706455)
